# TAF1 (TATA-box binding protein associated factor 1)

Organism: Homo sapiens
Source: PhosphoSitePlus kinase-substrate dataset
Notation: residue and position, then seven residues on each side, with modifiable residues in lower case

Substrates (3):
- TP53 (tumor protein p53): T55 DDIEQWFtEDPGPDE in TAD2 (in vivo and in vitro)
- GTF2A1 (general transcription factor IIA subunit 1): S316 VEEEPLNsEDDVsDE in TFIIA (in vivo and in vitro); S321 LNsEDDVsDEEGQEL in TFIIA (in vivo and in vitro)
- TAF7 (TATA-box binding protein associated factor 7): S264 LQDKLNEsDEQHQEN (in vivo and in vitro)
